# LeuO regulon

Organism: Serratia proteamaculans 568
Source: RegPrecise 3
Regulator type: Transcription factor
Regulation mode: activator
Size: 1 genes in 1 operons
Method: comparative genomics reconstruction; positions are relative to the first gene's start codon

Regulated operons:
- leuO. Site: ATTCTTGATATCAAT at -400 (score 3.6). Genes: leuO (Spro_0746): Dual transcriptional regulator LeuO, LysR family.

Effector: Guanosine 3',5'-bis(diphosphate)
Regulator family: LysR
Regulator locus tag: Spro_0746
Regulog: LeuO - Enterobacteriales
